superpathway of cytosolic glycolysis (plants), pyruvate dehydrogenase and TCA cycle

Organism: Arabidopsis thaliana
Source: AraCyc PMN 17

Identifier: PWY-5464
Pathway class: Generation of Precursor Metabolite and Energy
Sub-pathways: TCA cycle II (plants and fungi); glycolysis IV; pyruvate decarboxylation to acetyl CoA I
Linked pathways: β-D-fructofuranose 6-phosphate -> sucrose degradation III (sucrose invertase)

Steps:
[glycolysis IV]
1. ATP + β-D-fructofuranose 6-phosphate => H+ + ADP + β-D-fructofuranose 1,6-bisphosphate (EC 2.7.1.11; 6PFRUCTPHOS-RXN)
   enzyme: 6-phosphofructokinase, encoded by AT4G26270, AT1G19600, AT5G47810, AT4G27600, AT5G61580, AT1G06730, AT2G22480, AT4G32840, AT4G29220, AT5G56630
2. β-D-fructofuranose 6-phosphate + pyrophosphate <=> H+ + phosphate + β-D-fructofuranose 1,6-bisphosphate (EC 2.7.1.90; 2.7.1.90-RXN)
   enzyme: pyrophosphate-dependent phosphofructokinase, encoded by AT1G76550, AT4G04040, AT1G20950, AT1G12000
   enzyme: diphosphate--fructose-6-phosphate 1-phosphotransferase, encoded by AT4G08876
3. β-D-fructofuranose 1,6-bisphosphate <=> glycerone phosphate + D-glyceraldehyde 3-phosphate (EC 4.1.2.13; F16ALDOLASE-RXN)
   enzyme: fructose-bisphosphate aldolase, encoded by AT2G01140, AT2G36460, AT4G38970, AT4G26530, AT3G52930, AT5G03690, AT2G21330, AT4G26520
   follows step 1
4. glycerone phosphate <=> D-glyceraldehyde 3-phosphate (EC 5.3.1.1; TRIOSEPISOMERIZATION-RXN)
   enzyme: triose-phosphate isomerase, encoded by AT2G21170; located in chloroplast; evidence: PMID 20097871. Note: This enzyme appears to be important for allowing seedlings to make use of seed energy stores before they can become autotrophic [PMID 20097871]. pdTPI had an activity of 32.2 nmol min^-1 mg^-1 when assayed in vitro [PMID 20097871]. A ptPDI mutant with reduced transcript levels (SALK_152526) is severely stunted in growth. The seeds germinate at a rate comparable to wild type seeds but they begin to show aberrant phenotypes 3 to 4 days post-germination. Their cotyledons are paler and their primary roots are shorter than in wild type seedlings. The mutants have fewer chloroplasts per cell and the chloroplast differentiation seems to be delayed. They have fewer starch granules in their stroma. These mutants grow like wild type seedlings under dark-grown conditions. Light-grown pdtpi mutant tissue has roughly 40% less triose phosphate isomerase activity than comparable wild-type tissue. pdtpi seedlings also have elevated levels of glycerol, glycerol-3-phosphate, and dihydroxyacetone phosphate (DHAP) and reduced levels of glyceraldehyde-3-phosphate [PMID 20097871]. The level of methylglyoxal (MG) is doubled in mutant seedlings. Total lipid content is slightly reduced, but there are notable differences between various lipid components (e.g. MGDG vs. DGDG). Overall the changes in composition indicate an enhancement of the eukaryotic galactolipid biosynthesis pathway and a decrease in the prokaryotic pathway variant. DHAP and MG accumulation in the mutant may be responsible for many of the aberrant phenotypes [PMID 20097871].
   enzyme: triose-phosphate isomerase, encoded by AT3G55440; inhibited by glutathione disulfide; evidence: PMID 12881492. Note: A triose-phosphate isomerase (TGI)-encoding gene of Arabidopsis thaliana was cloned through PCR amplification and expressed in E. coli from which recombinant enzymes were extracted [PMID 12881492]. The enzyme proved to be very labile in the absence of bovine serum albumine (BSA) which, being rich in cysteine residues, serves as an antioxidant stabilizing agent. Under these conditions, the enzyme was shown to have triose-phosphate isomerase activity [PMID 12881492]. The activity of the enzyme is reduced to less than 20% in the presence of 2.5 mM glutathione disulfide. This inactivation is reversible by addition of glutathione. In the absence of BSA or L-dithiothreitol, the recombinant enzyme was rapidly and irreversibly inactivated, suggesting that it is subject to spontaneous oxidation. This phenomenon is promoted by the addition of glutathione [PMID 12881492].
5. D-glyceraldehyde 3-phosphate + phosphate + NAD+ <=> H+ + 3-phospho-D-glyceroyl phosphate + NADH (EC 1.2.1.12; GAPOXNPHOSPHN-RXN)
   enzyme: glyceraldehyde-3-phosphate dehydrogenase (NAD(H)-dependent, encoded by GapB (AT1G42970.1). Note: It is unclear whether this enzyme is capable of functioning as a monomer. In higher plant chloroplasts, the GapB enzyme is part of an A2B2 heterotetramer (see AB-GADPH and AB-GADPH). Interestingly, the GapB protein is very similar to the GapA proteins in its N-terminal end, but, it has a C-terminal extension (CTE) with homology to a portion of the CP12 negative regulatory protein (see CP12-2). While CP12-2) makes the A4-GADPH complex redox-sensitive, the CTE of GapB makes the A2B2 complex redox-sensitive and subject to autoregulation. Both of these mechanisms help to reduce the NADPH-dependent activity of the enzyme complexes in the dark [PMID 17031544]. GapB has not yet been experimentally characterized in Arabidopsis, but its activity and participation in complexes has been inferred from other studies in the chloroplasts of higher plants [PMID 17031544].
   enzyme: glyceraldehyde-3-phosphate dehydrogenase (phosphorylating), encoded by GapC-1 (AT3G04120), AT1G13440
   enzyme: glyceraldehyde-3-phosphate dehydrogenase, encoded by GapCp-1 (AT1G79530), GapCp-2 (AT1G16300); located in plastid; evidence: PMID 19675149. Note: Glycolytic glyceraldehyde-3-phosphate dehydrogenase (GAPDH) catalyzes the conversion of glyceraldehyde-3-phosphate to 1,3-bisphosphoglycerate with concomitant reduction of NAD+ to NADH. Among the seven GAPDH genes in the Arabidopsis genome, two are plastidic, GAPCp1 (At1g79530) and GAPCp2 (At1g16300). In GAPCp1 and GAPCp2 double mutants, the NAD+-dependent GAPDH activity was reduced for about 25% in plastid-enriched fractions, when compared to controls. The double mutant plants had arrested root development, a phenotype could be reversed by serine supplementation in the growth medium. It suggests that the in vivo function of the plastidic GAPDH genes is to supply the 3-phosphoglycerate substrate to the phosphorylated pathway of serine biosynthesis in the plastid.
   follows step 3
6. 3-phospho-D-glyceroyl phosphate + ADP <=> 3-phospho-D-glycerate + ATP (EC 2.7.2.3; PHOSGLYPHOS-RXN)
   enzyme: phosphoglycerate kinase, encoded by AT3G12780, PGK (AT1G79550), AT1G56190
7. D-glyceraldehyde 3-phosphate + NADP+ + H2O => 2 H+ + 3-phospho-D-glycerate + NADPH (EC 1.2.1.9; 1.2.1.9-RXN)
   enzyme: glyceraldehyde 3-phosphate dehydrogenase, encoded by NP-GAPDH (AT2G24270); evidence: PMID 16927206. Note: An Arabidopsis thaliana mutant containing a T-DNA insertion in the NP-GAPDH gene was confirmed to be defective in non-phosphorylating glyceraldehydes 3-phosphate dehydrogenase activity by enzymatic assay [PMID 16927206]. Incidentally, in this mutant line, it was shown that the activity of the phosphorylating glyceraldehydes 3-phosphate dehydrogenase (presumably encoded by the Arabidopsis gene AT3G04120) was increased, possibly to compensate for the absence of the non-phosphorylating enzyme [PMID 16927206].
   follows step 4
8. 3-phospho-D-glycerate <=> 2-phospho-D-glycerate (EC 5.4.2.12; 3PGAREARR-RXN)
   enzyme: phosphoglycerate mutase (2,3-diphosphoglycerate-independent), encoded by AT4G09520, AT1G09780, AT3G08590, AT3G30841
   follows step 6
9. 2-phospho-D-glycerate <=> phosphoenolpyruvate + H2O (EC 4.2.1.11; 2PGADEHYDRAT-RXN)
   enzyme: enolase, encoded by AT2G36530; evidence: PMID 12032082. Note: An Arabidopsis thaliana mutant (los2) was characterized, which exhibits a wilting phenotype under cold and light growth conditions (no phenotype was observed under dark cold or normal growth conditions) [PMID 12032082]. The point mutation was identified in the LOS gene which was predicted to encode a protein with enolase (phosphopyruvate hydratase) activity. The gene was heterologously expressed in E. coli where its function was confirmed [PMID 12032082]. Expression of the los2 mutant gene produced a protein with a significantly reduced activity at 22°C. Tissue extracts of the mutant Arabidopsis plants also had a significantly lower enolase activity at 22°C [PMID 12032082].
   enzyme: phosphopyruvate hydratase, encoded by AT2G29560
   enzyme: phosphopyruvate hydratase, encoded by AT1G74030; located in plastid
10. H+ + phosphoenolpyruvate + ADP => pyruvate + ATP (EC 2.7.1.40; PEPDEPHOS-RXN)
   enzyme: pyruvate kinase, encoded by AT4G26390, AT3G25960, AT3G55650, AT5G56350, AT5G63680, AT3G04050, AT3G49160, AT5G08570, AT2G36580, AT3G55810, AT3G52990
[pyruvate decarboxylation to acetyl CoA I]
11. coenzyme A + a [pyruvate dehydrogenase E2 protein] N6-S-acetyldihydrolipoyl-L-lysine => acetyl-CoA + a [pyruvate dehydrogenase E2 protein] N6-dihydrolipoyl-L-lysine (EC 2.3.1.12; RXN0-1133)
   enzyme: dihydrolipoyllysine-residue acetyltransferase, encoded by AT1G54220, AT3G13930, AT1G34430, AT5G17780, AT3G52200
   enzyme: dihydrolipoyllysine-residue acetyltransferase, encoded by AT3G25860; evidence: PMID 10364395
   follows step 13
12. a [pyruvate dehydrogenase E2 protein] N6-dihydrolipoyl-L-lysine + NAD+ => a [pyruvate dehydrogenase E2 protein] N6-lipoyl-L-lysine + NADH + H+ (EC 1.8.1.4; RXN0-1132)
   no enzyme is linked to this step in the database
13. pyruvate + a [pyruvate dehydrogenase E2 protein] N6-lipoyl-L-lysine + H+ => a [pyruvate dehydrogenase E2 protein] N6-S-acetyldihydrolipoyl-L-lysine + CO2 (EC 1.2.4.1; RXN0-1134)
   enzyme: pyruvate dehydrogenase (acetyl-transferring), encoded by AT5G50850, AT1G24180, AT1G01090, AT1G30120, AT1G59900
   enzyme: Pyruvate dehydrogenase E1 component subunit beta-3, chloroplastic, encoded by AT2G34590
[TCA cycle II (plants and fungi)]
14. fumarate + H2O <=> (S)-malate (EC 4.2.1.2; FUMHYDR-RXN)
   enzyme: fumarase, encoded by FUM2 (AT5G50950); evidence: PMID 20202172. Note: FUM2 is one of two fumarase enzymes present in Arabidopsis thaliana col. While FUM1 localizes to the mitochondria, FUM2 appears to be a cytosolic form of the enzyme [PMID 20202172]. FUM2 appears to be required for the formation of fumarate from malate in Arabidopsis leaves. A role for FUM2 in nitrogen assimilation in the light is suggested by the shift from N-containing amino acids to N-free organic acids in fum2 mutants [PMID 20202172]. However, FUM2 does not appear to be required for lipid metabolism and growth in seedlings [PMID 20202172]. The phenotype of reduced fumarate and increased (S)-malate in fum2 mutants suggests that FUM2 primarily catalyzes malate dehydration during the day, however, further enzymatic characterization will be required to establish whether FUM2 also catalyzes the reverse reaction, and, if so, under what conditions [PMID 20202172].
   enzyme: fumarate hydratase, encoded by AT2G47510
   follows step 22
15. (S)-malate + NAD+ <=> oxaloacetate + NADH + H+ (EC 1.1.1.37; MALATE-DEH-RXN)
   enzyme: (S)-malate dehydrogenase (NAD(+), oxaloacetate-forming), encoded by AT3G53910, AT5G43330
   enzyme: Malate dehydrogenase 1, cytoplasmic, encoded by c-NAD-MDH1 (AT1G04410); evidence: PMID 15923328
   enzyme: malate dehydrogenase, encoded by PMDH2 (AT5G09660); located in peroxisome; evidence: PMID 17376163. Note: The cDNA encoding a peroxisomal malate dehydrogenase (PMDH2) was identified and characterized in Arabidopsis thaliana. It could be demonstrated that the enzyme is involved in fatty acid β-oxidation through providing NAD to the enzymatic conversion of fatty acyl CoA to acetyl CoA. The enzyme does not participate directly in the glyoxylate cycle as previously discussed [PMID 17376163].
   enzyme: malate dehydrogenase (NAD), encoded by pNAD-MDH (AT3G47520); located in chloroplast; evidence: PMID 9774405. Note: The protein encoded by the Arabidopsis thaliana MDH gene was expressed in E. coli. Crude extracts were shown to have malate dehydrogenase activity [PMID 9774405]. The protein was shown to be found in chloroplasts [PMID 9774405].
   enzyme: malate dehydrogenase, encoded by pNAD-MDH (AT3G47520); located in chloroplast; evidence: PMID 9774405. Note: The protein encoded by the Arabidopsis thaliana MDH gene was expressed in E. coli. Crude extracts were shown to have malate dehydrogenase activity [PMID 9774405]. The protein was shown to be found in chloroplasts [PMID 9774405].
   enzyme: malate dehydrogenase, encoded by mMDH2 (AT3G15020); located in mitochondrion; evidence: PMID 20876337. Note: mMDH2 is one of two mitochondrial malate dehydrogenases in Arabidopsis thaliana. Although an mdh2-1 mutant does not have an obviously aberrant phenotype, an mmdh1-2 mmdh2-1 double mutant has lower levels of leaf malate dehydrogenase activity (40% reduction) compared to an mmdh1-2 mutant (30% reduction), suggesting that both mMDH1 and mMDH2 are active malate dehydrogenases in Arabidopsis [PMID 20876337]. The larger contribution of mMDH1 to the malate dehydrogenase activity is consistent with it being the major isoform found in mitochondria according to proteomic analyses [PMID 18385124, 11743115]. The exclusive mitochondrial localization of these two MDH family members is further supported by the observation thatmmdh1-2 mmdh2-1 double mutants have no detectable mitochondrial malate dehydrogenase activity [PMID 20876337]. They have several other abnormalities, such as slow growth, reduced mitochondrial oxidation, and reduced net carbon dioxide assimilation [PMID 20876337]. Some aspects of the mmdh1-2 mmdh2-1 double mutant's phenotype indicate that the mMDHs in Arabidopsis may act primarily on OAA to promote malate formation in vivo[PMID 20876337].
   enzyme: Malate dehydrogenase 3, cytoplasmic, encoded by c-NAD-MDH3 (AT5G56720); evidence: PMID 15923328, 18820081
   enzyme: malate dehydrogenase, encoded by mMDH1 (AT1G53240); located in mitochondrion; evidence: PMID 20876337. Note: mMDH1 is one of two mitochondrial malate dehydrogenases in Arabidopsis thaliana, based on a mutant analysis that shows a 30% reduction in total leaf malate dehydrogenase activity in mmdh1-2 mutants. In addition, an mmdh1-2 mmdh2-1 double mutant has 40% lower levels of leaf malate dehydrogenase activity suggesting that both mMDH1 and mMDH2 are active malate dehydrogenases in Arabidopsis [PMID 20876337]. The larger contribution of mMDH1 to the malate dehydrogenase activity is consistent with it being the major isoform found in mitochondria according to proteomic analyses [PMID 18385124, 11743115]. The activity of this enzyme was additionally demonstrated when reintroduction of 35S:mMDH1 into the double mutant restored whole leaf malate dehydrogenase activity [PMID 20876337]. The exclusive mitochondrial localization of these two MDH family members is further supported by the observation thatmmdh1-2 mmdh2-1 double mutants have no detectable mitochondrial malate dehydrogenase activity [PMID 20876337]. They have several other abnormalities, such as slow growth, reduced mitochondrial oxidation, and reduced net carbon dioxide assimilation [PMID 20876337]. Some aspects of the mmdh1-2 mmdh2-1 double mutant's phenotype indicate that the mMDHs in Arabidopsis may act primarily on OAA to promote malate formation in vivo[PMID 20876337].
   enzyme: malate dehydrogenase, encoded by PMDH1 (AT2G22780); located in peroxisome; evidence: PMID 17376163. Note: The cDNA encoding a peroxisomal malate dehydrogenase (PMDH1) was identified and characterized in Arabidopsis thaliana. It could be demonstrated that the enzyme is involved in fatty acid β-oxidation through providing NAD to the enzymatic conversion of fatty acyl CoA to acetyl CoA. The enzyme does not participate directly in the glyoxylate cycle as previously discussed [PMID 17376163].
16. acetyl-CoA + H2O + oxaloacetate => citrate + coenzyme A + H+ (EC 2.3.3.3, 2.3.3.16, 2.3.3.1; CITSYN-RXN)
   enzyme: citrate (Re)-synthase, encoded by AT3G60100, AT2G11270
   enzyme: citrate synthase, encoded by AT3G58750; located in peroxisome
   enzyme: citrate synthase, encoded by AT2G42790; located in peroxisome; evidence: PMID 15923350. Note: Based on its peroxisomal localization and the phenotype of mutant plants, this protein is believed to function in fatty acid oxidation and not in the TCA cycle or glyoxylate metabolism [PMID 15923350].
   enzyme: Citrate synthase 1, peroxisomal, encoded by AT3G58740; evidence: PMID 15923350. Note: This protein is believed to reside in the peroxisome where it may participate in fatty acid oxidation rather than the TCA cycle or glyoxylate metabolism [PMID 15923350].
   enzyme: citrate synthase, encoded by AT2G44350; located in mitochondrion; evidence: PMID 2491664, 10427772, 15157177, 18210371. Note: The mitochondrial isoform of citrate synthase is an important enzyme in the TCA cycle. It can also play a role in producing citrate for extrusion from the roots where it can help to improve phosphate uptake [PMID 2491664, 10427772]. Following the original cloning of the cDNA for this gene [PMID 2491664], it was overexpressed in cultured Daucus carota (carrot) cells. Increased citrate synthase activity was observed in cells expressing the citrate synthase gene compared to wild-type cells and cells transformed with a vector control [PMID 10427772]. In these experiments, the specific activity of the Arabidopsis enzyme could not be measured separately from the endogenous carrot mitochondrial citrate synthase. But, in a cell culture expressing a high level of the Arabidopsis cDNA, the citrate synthase activity was 0.24 μmol (mg protein)-1 min^-1 compared to 0.12 μmol (mg protein)-1 min^-1 in the wild type cells [PMID 10427772]. Proteomic experiments in Arabidopsis have demonstrated that this enzyme localizes in the mitochondria as would be expected for a TCA cycle participant [PMID 10427772, 11743115, 14671022]. However there is some evidence that it is associated with the cell wall fraction [PMID 15157177] and could possibly be secreted [PMID 18210371]. This might have interesting implications for rhizosphere organic acid excretion and phosphate uptake.
17. citrate <=> cis-aconitate + H2O (EC 4.2.1.3; ACONITATEDEHYDR-RXN)
   enzyme: aconitase, encoded by ACO1 (AT4G35830); evidence: PMID 17013749. Note: ACO1 is an aconitase that can catalyze the conversion of citrate to D-threo-isocitrate through a cis-aconitate intermediate, based on the phenotype of reduced aconitase activity in an aco1 mutant [PMID 17013749]. ACO1 may participate in the TCA cycle and other primary metabolic pathways and it is believed to accumulate in the mitochondria and the cytosol [PMID 17013749]. Interestingly, ACO1 can specifically bind to the 5' UTR of CSD2, which encodes a superoxide dismutase, in vitro and can affect the levels of CSD2 transcript accumulation in vivo. Either through this mechanism or other undiscovered mechanisms, ACO1 appears to play a role in the response to oxidative stress in Arabidopsis thaliana [PMID 17013749].
   enzyme: aconitase, encoded by ACO3 (AT2G05710); evidence: PMID 17013749. Note: ACO3 is an aconitase that can catalyze the conversion of citrate to D-threo-isocitrate through a cis-aconitate intermediate, based on the phenotype of reduced aconitase activity in an aco3 mutant [PMID 17013749]. ACO3 may participate in the TCA cycle and other primary metabolic pathways and it is believed to accumulate in the mitochondria and the cytosol [PMID 17013749]. aco3 mutants have an elevated level of transcripts for CSD2, which encodes a superoxide dismutase, and show enhanced tolerance to oxidative stress. Interestingly, one member of the aconitase family, ACO1, was shown to specifically bind to the 5' UTR of CSD2 in vitro [PMID 17013749].
   enzyme: aconitase, encoded by ACO2 (AT4G26970); evidence: PMID 17013749. Note: ACO2 is an aconitase that can catalyze the conversion of citrate to D-threo-isocitrate through a cis-aconitate intermediate, based on the phenotype of reduced aconitase activity in an aco2 mutant [PMID 17013749]. ACO2 may participate in the TCA cycle and other primary metabolic pathways and it is believed to accumulate in the mitochondria and the cytosol [PMID 17013749]. aco2 mutants have an elevated level of transcripts for CSD2, which encodes a superoxide dismutase, and show enhanced tolerance to oxidative stress. Interestingly, one member of the aconitase family, ACO1, was shown to specifically bind to the 5' UTR of CSD2 in vitro [PMID 17013749].
18. cis-aconitate + H2O <=> D-threo-isocitrate (EC 4.2.1.3; ACONITATEHYDR-RXN)
   enzyme: aconitase, encoded by ACO1 (AT4G35830); evidence: PMID 17013749. Note: ACO1 is an aconitase that can catalyze the conversion of citrate to D-threo-isocitrate through a cis-aconitate intermediate, based on the phenotype of reduced aconitase activity in an aco1 mutant [PMID 17013749]. ACO1 may participate in the TCA cycle and other primary metabolic pathways and it is believed to accumulate in the mitochondria and the cytosol [PMID 17013749]. Interestingly, ACO1 can specifically bind to the 5' UTR of CSD2, which encodes a superoxide dismutase, in vitro and can affect the levels of CSD2 transcript accumulation in vivo. Either through this mechanism or other undiscovered mechanisms, ACO1 appears to play a role in the response to oxidative stress in Arabidopsis thaliana [PMID 17013749].
   enzyme: aconitase, encoded by ACO3 (AT2G05710); evidence: PMID 17013749. Note: ACO3 is an aconitase that can catalyze the conversion of citrate to D-threo-isocitrate through a cis-aconitate intermediate, based on the phenotype of reduced aconitase activity in an aco3 mutant [PMID 17013749]. ACO3 may participate in the TCA cycle and other primary metabolic pathways and it is believed to accumulate in the mitochondria and the cytosol [PMID 17013749]. aco3 mutants have an elevated level of transcripts for CSD2, which encodes a superoxide dismutase, and show enhanced tolerance to oxidative stress. Interestingly, one member of the aconitase family, ACO1, was shown to specifically bind to the 5' UTR of CSD2 in vitro [PMID 17013749].
   enzyme: aconitase, encoded by ACO2 (AT4G26970); evidence: PMID 17013749. Note: ACO2 is an aconitase that can catalyze the conversion of citrate to D-threo-isocitrate through a cis-aconitate intermediate, based on the phenotype of reduced aconitase activity in an aco2 mutant [PMID 17013749]. ACO2 may participate in the TCA cycle and other primary metabolic pathways and it is believed to accumulate in the mitochondria and the cytosol [PMID 17013749]. aco2 mutants have an elevated level of transcripts for CSD2, which encodes a superoxide dismutase, and show enhanced tolerance to oxidative stress. Interestingly, one member of the aconitase family, ACO1, was shown to specifically bind to the 5' UTR of CSD2 in vitro [PMID 17013749].
19. NAD+ + D-threo-isocitrate => 2-oxoglutarate + NADH + CO2 (EC 1.1.1.286, 1.1.1.41; ISOCITRATE-DEHYDROGENASE-NAD+-RXN)
   enzyme: NAD+-dependent isocitrate dehydrogenase, encoded by IDH-II (AT2G17130); located in mitochondrion. Note: The IDH-II gene is predicted to encode a regulatory subunit of the mitochondrially-localized NAD+-dependent isocitrate dehydrogenase [PMID 17468208, 14671022]. idhii mutants have reduced levels of NAD+-dependent isocitrate dehydrogenase activity [PMID 17468208]. In addition, IDH-II can functionally complement a yeast idh1 idh 2 NAD+-dependent isocitrate dehydrogenase mutant when co-expressed with an IDH catalytic subunit (IDH-V or IDH-VI) [PMID 16527867].
   enzyme: NAD+-dependent isocitrate dehydrogenase regulatory subunit, encoded by IDH-I (AT4G35260); located in mitochondrion; evidence: PMID 17468208. Note: The IDH-I gene is predicted to encode a regulatory subunit of the mitochondrially-localized NAD+-dependent isocitrate lyase [PMID 17468208, 14671022]. idhi mutants have reduced levels of NAD+-dependent isocitrate lyase activity [PMID 17468208].
   enzyme: NAD+-dependent isocitrate dehydrogenase regulatory subunit, encoded by IDH-III (AT4G35650); located in mitochondrion; evidence: PMID 16527867. Note: The IDH-III gene encodes a regulatory subunit of the mitochondrially-localized NAD+-dependent isocitrate lyase based on its ability to functionally complement a mutation in the IDH1 gene from S.cerevisiae [PMID 16527867, 14671022]. Although IDH-III, IDH-I, and IDH-II are all believed to act as regulatory subunits of the NAD+-dependent isocitrate lyase, IDH-III appears to have the most restricted expression pattern and is found primarily in the pollen [PMID 16527867].
   enzyme: NAD+-dependent isocitrate dehydrogenase regulatory subunit, encoded by IDH-II (AT2G17130); located in mitochondrion. Note: The IDH-II gene is predicted to encode a regulatory subunit of the mitochondrially-localized NAD+-dependent isocitrate dehydrogenase [PMID 17468208, 14671022]. idhii mutants have reduced levels of NAD+-dependent isocitrate dehydrogenase activity [PMID 17468208]. In addition, IDH-II can functionally complement a yeast idh1 idh 2 NAD+-dependent isocitrate dehydrogenase mutant when co-expressed with an IDH catalytic subunit (IDH-V or IDH-VI) [PMID 16527867].
   enzyme: NAD+-dependent isocitrate dehydrogenase catalytic subunit, encoded by IDH-V (AT5G03290); located in mitochondrion. Note: The IDH-V gene is predicted to encode a catalytic subunit of the mitochondrially-localized NAD+-dependent isocitrate dehydrogenase [PMID 17468208, 14671022]. idhv mutants have reduced levels of NAD+-dependent isocitrate dehydrogenase activity [PMID 17468208]. In addition, IDH-V can functionally complement a yeast idh1 idh 2 NAD+-dependent isocitrate dehydrogenase mutant when co-expressed with an IDH regulatory subunit (IDH-I, IDH-II, or IDH-III) [PMID 16527867].
   enzyme: NAD+-dependent isocitrate dehydrogenase catalytic subunit, encoded by IDH-VI (AT3G09810); located in mitochondrion; evidence: PMID 16527867. Note: The IDH-VI gene is predicted to encode a catalytic subunit of the mitochondrially-localized NAD+-dependent isocitrate lyase [PMID 17468208, 14671022, 16527867]. Its ability to functionally complement an idh1 idh2 double mutant from S.cerevisiae when co-expressed with any of the regulatory subunits (IDH-I, IDH-II, or IDH-III) supports this enzymatic function for IDH-VI [PMID 16527867].
   enzyme: isocitrate--homoisocitrate dehydrogenase, encoded by AT1G32480
20. 2-oxoglutarate + coenzyme A + NAD+ => succinyl-CoA + CO2 + NADH (EC 1.2.1.105; 2OXOGLUTARATEDEH-RXN)
   no enzyme is linked to this step in the database
21. succinyl-CoA + ADP + phosphate <=> succinate + coenzyme A + ATP (EC 6.2.1.5; SUCCCOASYN-RXN)
   enzyme: succinate--CoA ligase (ADP-forming), encoded by AT5G08300, AT2G20420, AT5G23250
22. an electron-transfer quinone + succinate [in] <=> an electron-transfer quinol + fumarate [in] (EC 1.3.5.1; RXN-14971)
   enzyme: Succinate dehydrogenase [ubiquinone] iron-sulfur subunit 3, mitochondrial, encoded by SDH2-3 (AT5G65165)
   enzyme: Succinate dehydrogenase [ubiquinone] iron-sulfur subunit 1, mitochondrial, encoded by SDH2-1 (AT3G27380)
   enzyme: complex II subunit 3-1, encoded by SDH3-1 (AT5G09600); evidence: PMID 15604729. Note: This is predicted to encode subunit 3-1 of the mitochondrial complex II that plays a role in the respiratory chain. This subunit may contribute to the succinate dehydrogenase activity of the complex when it is part of it [PMID 15604729]
   enzyme: succinate dehydrogenase, encoded by SDH8 (AT2G46390.1); activated by an ubiquinol, ATP; inhibited by thenoyl trifluoro acetone, oxaloacetate
   enzyme: Succinate dehydrogenase [ubiquinone] flavoprotein subunit 2, mitochondrial, encoded by SDH1-2 (AT2G18450)
   enzyme: succinate dehydrogenase, encoded by AT5G62575

Genes (99): PFK3, AT1G19600, PFK2, NARA5, PFK4, AT1G06730, PFK5, PFK6, PFK1, PFK7, AT1G76550, AT4G08876, MEE51, AT1G20950, AT1G12000, PDE345, FBA6, FBA2, FBA5, FBA8, FBA4, FBA1, FBA7, TIM, TPI, GAPB, GAPC1, GAPC2, GAPCP-1, GAPCP-2, PGK1, PGK, AT1G56190, ALDH11A3, AT4G09520, iPGAM1, iPGAM2, AT3G30841, LOS2, ENOC, ENO1, AT4G26390, AT3G25960, AT3G55650, AT5G56350, AT5G63680, AT3G04050, AT3G49160, AT5G08570, AT2G36580, AT3G55810, AT3G52990, AT1G54220, AT3G13930, EMB3003, AT5G17780, LTA3, LTA2, MAB1, AT2G34590, IAR4, PDH-E1 ALPHA, PDH-E1 BETA, E1 ALPHA, FUM2, FUM1, AT3G53910, c-NAD-MDH2, c-NAD-MDH1, PMDH2, MDH, mMDH2, c-NAD-MDH3, mMDH1, PMDH1, CSY5, CSY2, AT2G11270, CSY3, CSY1, ATCS, ACO1, ACO3, ACO2, IDH2, IDH1, IDH-III, IDH-V, IDH-VI, IDH-IV, AT5G08300, AT2G20420, AT5G23250, SDH2-3, SDH2-1, SDH3-1, SDH8, SDH1-2, SDH7
